Automatic matches of the figure's words to Homo sapiens gene names (unchecked): DESI1, SLC35G1, SPOCK1, CD63, ATN1, HARS1, SRSF5, HGS, TSG101

Caption: Biogenesis, degradation and secretion of exosomes. Exosomal cargo is recruited by the ESCRT-dependent or ESCRT-independent pathways. Endocytosed proteins or post-translationally modified proteins that originate from the trans-Golgi network and are destined for the endosome, are recruited to emerging exosomes. The ESCRT-0 complex recognizes the post-translational modification and sorts them into microdomains. ESCRT-0 correlates with ESCRT-I, followed by the recruitment of ESCRT-II. The complexes initiate the invagination of the endosomal membrane and formation of ILVs within MVBs. The ESCRT-III subunit is recruited to the endosome and leads to the scission of the vesicles. Due to the binding of ESCRT-III to accessory proteins, free ubiquitin molecules and the ESCRT machinery are recycled. Through lipid raft microdomains enriched in sphingolipids and tetraspanins, cargo can be sorted into ILVs independently of the ESCRT machinery. These ILVs are either secreted as exosomes or degraded following lysosomal fusion. Created in BioRender. Ju, J. (2025) https://BioRender.com/75gp5la. ESCRT: Endosomal sorting complex required for transport; ILVs: intraluminal vesicles; MVBs: multivesicular bodies; GPR: G protein-coupled receptor
Paper: Extracellular vesicles: cargo loading, degradation and secretory pathways, and their intersection with autophagy. Jinzhe Ju, et al. Extracell Vesicles Circ Nucl Acids. 2025;6(3). PMC12540057, F2
Pathway figure: Biogenesis, degradation and secretion of exosomes
